Protein: slx8
Species: Schizosaccharomyces pombe
Database: Gene Ontology annotations (PomBase)
Regulator gene: SPBC3D6.11c, SUMO-targeted ubiquitin-protein ligase E3 Slx8

Targets (1):
- top2 (SPBC1A4.03c), DNA topoisomerase II: target of ubiquitin protein ligase activity, direct assay, PMID 28552615
